Caption: Diets rich in proteins, lipids and carbohydrates induce the production of pro-inflammatory molecules that lead to the activation of several inflammatory pathways including JAK/STAT pathway, NF-Kβ pathway and MAPK kinase cascade. These pathways lead to oxidative stress, as wells as, COX-2, TNF-α, and interleukins production via transcriptional regulation ultimately leading to chronic inflammation. Oxidative stress either directly or via metabolic dysfunctions causing e.g insulin resistance, as well as the rest of the inflammatory molecules as a result of unhealthy diet promote the onset of several chronic diseases including CVD, neurodegenerative diseases, autoimmunity, pulmonary diseases and are-related frailty; (NF-kβ – nuclear factor kappa-light-chain-enhancer of activated B cells heterodimer, consisting of p50, p65 and IkBα proteins; STAT3 – Signal transducer and activator of transcription 3; ERK/MAPK – mitogen-activated protein kinases; JNK – c-Jun N-terminal kinases; COX-2 – cyclooxygenase 2; TNF-α – Tumour necrosis factor alpha; IL-1/6/8 – interleukin 1/6/8).
Paper: Analysis of the intricate effects of polyunsaturated fatty acids and polyphenols on inflammatory pathways in health and disease. Denisa Margină, et al. Food Chem Toxicol. 2020 Sep;143:111558-111558. PMC7335494, F2
Pathway figure: Diets rich in proteins, lipids and carbohydrates induce the production of pro-inflammatory molecules that lead to the activation of several inflammatory pathways including JAK/STAT pathway, NF-KB pathway and MAPK kinase cascade
